Relations of Homo sapiens MAMDC4 in Comparative Toxicogenomics Database, through Pathway Commons

MAMDC4 is affected by 2,2',5,5'-tetrachlorobiphenyl [PMID 36804509]; N(alpha)-methyl-L-tryptophan [PMID 31054353]; Resveratrol [PMID 23557933]; acrylamide [PMID 32763439]; aflatoxin B1 [PMID 27153756]; aristolochic acid A [PMID 33212167]; benzo[e]pyrene [PMID 30157460]; bis(2-ethylhexyl) phthalate [PMID 31163220]; doxorubicin [PMID 29803840]; iron dichloride [PMID 35984750]; methapyrilene [PMID 30157460]; ozone [PMID 35430440]; sodium arsenite [PMID 34032870]; sulforaphane [PMID 31838189]; sunitinib [PMID 31533062]; triclosan [PMID 30510588]; urethane [PMID 28818685]; valproic acid [PMID 29154799].